PRPF3: innate immunity interactions
Curated in InnateDB. Organism: Homo sapiens.

DVL3 interacts with PRPF3 (physical association). pull down, T cell, embryonic kidney cell line, PMID 16189514; affinity chromatography technology, PMID 16189514